# SNAI1 (snail family transcriptional repressor 1)

Organism: Homo sapiens
Source: OmniPath curated transcription factor targets

Targets, with the resources that list them (11):
- CDH1 (cadherin 1): CollecTRI, DoRothEA, DoRothEA-A, ExTRI, HTRI, HTRIdb, IntAct, NTNU.Curated, Pavlidis2021, SIGNOR, TRRUST; PMID 10655587, 11912130, 12161443, 12508111, 12579345, 12668723, 14673164, 15026811 and 62 more
- CDH2 (cadherin 2): CollecTRI, DoRothEA, ExTRI, TRRUST; PMID 21796367, 23403951
- CLDN3 (claudin 3): CollecTRI, DoRothEA, ExTRI, GEREDB, TRRUST; PMID 16858414, 19597490, 19874710
- CXADR (CXADR cell adhesion molecule): CollecTRI, DoRothEA, TRRUST; PMID 10487759
- FN1 (fibronectin 1): CollecTRI, DoRothEA, ExTRI, IntAct, NTNU.Curated, TRRUST; PMID 21361876, 22223884
- HBEGF (heparin binding EGF like growth factor): ARACNe-GTEx, CollecTRI, DoRothEA, TRRUST; PMID 22641673
- PEBP1 (phosphatidylethanolamine binding protein 1): CollecTRI, DoRothEA, ExTRI, TRRUST; PMID 17952120, 18477483, 19538137, 22248055
- PXDN (peroxidasin): CollecTRI, SIGNOR; PMID 29305973
- SNAI1 (snail family transcriptional repressor 1): CollecTRI, DoRothEA, ExTRI, NTNU.Curated, ORegAnno, PAZAR, TRRUST; PMID 16617148
- THBS1 (thrombospondin 1): ARACNe-GTEx, CollecTRI, DoRothEA, TRRUST; PMID 19874710
- VDR (vitamin D receptor): CollecTRI, DoRothEA, ExTRI, FANTOM4, GEREDB, NTNU.Curated, TRRUST; PMID 15322538, 16804902, 17395983, 19502595, 19929616, 20138990
